A KEGG ortholog group

## Modules
Multidrug resistance, efflux pump MexPQ-OpmE (M00769)

## Functional classification
KEGG Orthology (KO) > Brite Hierarchies > Protein families: signaling and cellular processes > Transporters
KEGG Orthology (KO) > Brite Hierarchies > Protein families: signaling and cellular processes > Antimicrobial resistance genes
Transporters > Other transporters > Accessory factors involved in transport
Antimicrobial resistance genes > Gene sets > Multipdrug resistance modules > Multidrug resistance, efflux pump MexPQ-OpmE

This ortholog is membrane fusion protein, gold/copper resistance efflux system.
KEGG ortholog K19595
Symbol: gesA, mexP

## Genes in model organisms
Pseudomonas aeruginosa PAO1: PA3523

## Cross-references
COG: COG0845
TC: 8.A.1 2.A.6.2.25 2.A.6.2.34

## References
Thaden JT et al. Quorum-sensing regulation of a copper toxicity system in Pseudomonas aeruginosa. J Bacteriol 192:2557-68 (2010) doi:10.1128/JB.01528-09
Mima T et al. Gene cloning and properties of the RND-type multidrug efflux pumps MexPQ-OpmE and MexMN-OprM from Pseudomonas aeruginosa. Microbiol Immunol 49:999-1002 (2005) doi:10.1111/j.1348-0421.2005.tb03696.x
